Organism: Escherichia coli K-12 MG1655
Source: RegulonDB 14.5
Regulator type: small RNA
Targets: 1 genes (0 activated, 1 repressed, 0 both)
Sequences: binding site in capitals, flanks in lower case

Regulated transcription units and genes:
- pnp: pnp, polynucleotide phosphorylase
    repressor, site attgttgctaTGAATGATCTTCCGTTGCAGAGGTTCGCGCGGCTAATGAGAGGCTTTACCCACATAGAGCTGGGTTAGGGTTGTCATTAGTCGCGAGGATGCGCAGAAGATCGGGTATTAACACCAGTGCCGTAAGGTACTGTCTAAGAAAGAgaaaggatat at -86.0 from the first gene; weak evidence (inferred from direct assay; inferred from mutant phenotype). PMID 27495318

Regulon: SraG regulon
Encoded by: sraG
Also called: SraG; PsrA15; P3; PsrO
